PRAMEF1 (Homo sapiens): relations recorded in Comparative Toxicogenomics Database
This database curates links between chemicals and genes. Its gene-to-gene pairs are inferred by rule, often only because both genes are linked to the same chemical, so the cited papers may not show a direct effect.

PRAMEF1 is affected by CGP 52608 [PMID 28238834]; benzo[a]pyrene [PMID 27901495]; cadmium atom [PMID 24376830]; folic acid [PMID 21867686]; pentanal [PMID 26079696].
PRAMEF1 is in a complex with RORA.